MNXR202012: reaction in the MetaNetX namespace

Reaction: a fatty acid (MNXM1371144) + 2-(5Z,8Z,11Z,14Z-eicosatetraenoyl)-sn-glycero-3-phospho-(1D-myo-inositol) (MNXM472052) = a 1-acyl-2-(5Z,8Z,11Z,14Z-eicosatetraenoyl)-sn-glycero-3-phospho-(1D-myo-inositol) (MNXM146780) + H2O (WATER)
Not balanced or not checked.

The same reaction in each source database:
- Rhea 73971: a 1-acyl-2-(5Z,8Z,11Z,14Z-eicosatetraenoyl)-sn-glycero-3-phospho-(1D-myo-inositol) + H2O = 2-(5Z,8Z,11Z,14Z-eicosatetraenoyl)-sn-glycero-3-phospho-(1D-myo-inositol) + a fatty acid + H(+)
